# F-box protein 5
KEGG ortholog K10292
Symbol: FBXO5, EMI1

[Pathways]
- Cell cycle (map04110)
- Oocyte meiosis (map04114)

[Functional classification]
- KEGG Orthology (KO) > Brite Hierarchies > Protein families: genetic information processing > Ubiquitin system
- KEGG Orthology (KO) > Brite Hierarchies > Protein families: genetic information processing > Chromosome and associated proteins
- Ubiquitin system > Ubiquitin ligases (E3) > Multi subunit type E3 > SCF complex > Target recognizing subunit (F-box)
- Chromosome and associated proteins > Eukaryotic type > Sister chromatid separation proteins > Early mitotic inhibitors

[Genes in model organisms]
- Homo sapiens (human): FBXO5
- Mus musculus (house mouse): Fbxo5
- Rattus norvegicus (rat): Fbxo5
- Danio rerio (zebrafish): fbxo5

[References]
- Di Fiore B and Pines J. Defining the role of Emi1 in the DNA replication-segregation cycle. Chromosoma 117:333-8 (2008) doi:10.1007/s00412-008-0152-x
- Hsu JY et al. E2F-dependent accumulation of hEmi1 regulates S phase entry by inhibiting APC(Cdh1). Nat Cell Biol 4:358-66 (2002) doi:10.1038/ncb785
